beta-D-FucNAc-(1->6)-alpha-D-Glc-(1->4)-alpha-D-GalNAc-(1->3)-alpha-D-GlcNAc-PP-undecaprenol (cpd47215) in ModelSEED biochemistry

formula C85H139N3O26P2, charge -2, mass 1680.985; SMILES CC(=O)N[C@H]1[C@@H](O)[C@@H](C)O[C@@H](OC[C@H]2O[C@H](O[C@@H]3[C@H](O)[C@@H](NC(C)=O)[C@@H](O[C@H]4[C@H](O)[C@@H](CO)O[C@H](OP(=O)([O-])OP(=O)([O-])OC/C=C(/C)CC/C=C(/C)CC/C=C(/C)CC/C=C(/C)CC/C=C(/C)CC/C=C(/C)CC/C=C(/C)CC/C=C(/C)CC/C=C(/C)CC/C=C(/C)CCC=C(C)C)[C@@H]4NC(C)=O)O[C@@H]3CO)[C@H](O)[C@@H](O)[C@@H]2O)[C@@H]1O; InChIKey XZMZMJWAUCBZBA-CLORKPEVSA-L

Synonyms: N-acetyl-beta-D-fucosaminyl-(1->6)-alpha-D-glucopyranosyl-(1->4)-N-acetyl-alpha-D-galactosaminyl-(1->3)-N-acetyl-alpha-D-glucosaminyl-diphospho-ditrans,octacis-undecaprenol

MetaCyc CPD-23841

Formed in:
- dTDP-3-acetamido-3,6-dideoxy-alpha-D-galactopyranose + alpha-D-Glc-(1->4)-alpha-D-GalNAc-(1->3)-alpha-D-GlcNAc-PP-undecaprenol <=> H+ + dTDP + beta-D-FucNAc-(1->6)-alpha-D-Glc-(1->4)-alpha-D-GalNAc-(1->3)-alpha-D-GlcNAc-PP-undecaprenol (rxn60610)
Consumed in:
- UDP-glucose + beta-D-FucNAc-(1->6)-alpha-D-Glc-(1->4)-alpha-D-GalNAc-(1->3)-alpha-D-GlcNAc-PP-undecaprenol <=> UDP + H+ + beta-D-Glc-(1->2)-beta-D-Fuc3NAc-(1->6)-alpha-D-Glc-(1->4)-alpha-D-GalNAc-(1->3)-alpha-D-GlcNAc-PP-undecaprenol (rxn57295)